Type: synthetic organic

Targets:
- aurora kinase A [AURKA] (inhibitor, inhibition; pKd 8.0; human; PMID 30953752)
- aurora kinase B [AURKB] (inhibitor, inhibition; pKd 7.2; human; PMID 30953752)
- fms related receptor tyrosine kinase 3 [FLT3] (inhibitor, inhibition; pKd 7.6; human; PMID 30953752)
- fms related receptor tyrosine kinase 3 [FLT3] (inhibitor, inhibition; pKd 7.5; human; PMID 30953752)

Ligand: mobinitinib